Protein: SPTA1 (spectrin alpha, erythrocytic 1)
Species: Homo sapiens
Database: PhosphoSitePlus regulatory sites
Protein type: Cytoskeletal; Motility/polarity/chemotaxis
UniProt: P02549

Modified sites with a known effect (3):
- Y422 phosphorylation: HKHEIDSyDDRFQSA | domain Spectrin | process: cytoskeletal reorganization | PMID 20206558
- Y548 phosphorylation: KLIGDDHyDSENIKA | domain Spectrin | process: cytoskeletal reorganization | PMID 20206558
- Y1499 phosphorylation: ERTKLGDyANLKQFY | process: cytoskeletal reorganization | PMID 20206558
